SBML model, repository sybila/biodivine-boolean-models: IL-6 Signalling (part 2 of 3)

Publication: PMID 21968890

The pro-inflammatory cytokines interleukin 1 (IL-1) and 6 (IL-6) are crucially involved in the regulation of a multitude of physiological processes, in particular coordinating the immune response upon bacterial infection and tissue injury. Both interleukins induce complex signalling cascades and trigger the production of mitogenic, pro-proliferative, anti-apoptotic, chemotactic, and pro-angiogenic factors thereby affecting the delicate balance between regenerationvs. invasive growth, tumourigenesis and metastasis. Moreover, several links to insulin resistance have been found within their associated signalling networks. Focusing on this from a systems biology perspective, we introduce comprehensive large-scale network models of IL-1 and IL-6 signalling which are based on a logical modelling approach and reflect the current biological knowledge. Theoretical network analysis enabled us to uncover general topological features and to make testable predictions on the stimulus-response behaviour of the networks. In this context, non-intuitive network-wide species dependencies as well as structures of regulatory feedback and feed-forward mechanisms could be characterised. By integrating high-throughput phosphoproteomic data from primary human hepatocytes we optimised the model structures to obtain models with high prediction accuracy for hepatocytes. Our model-based data analysis, for instance, suggested model modifications regarding (i) Akt contribution to IL-1-stimulated p38 MAPK activation and (ii) insignificant p38 MAPK activation in response to IL-6. In light of the presented results and in conjunction with the detailed model documentations, both models hold great potential for theoretical studies and practical applications.

- plcg [cytosol]: symbol S_30; initial 0; levels 0-1. phospholipase C, gamma 1 (PLCG1) UniProt Accession ID: P19174 Gene Name: PLCG1 NCBI Gene ID: 5535
- pro_proliferative [cytosol]: symbol S_31; initial 0; levels 0-1. IL-6-induced proliferation facilitates liver regeneration [1].
- shp2 [cytosol]: symbol S_32; initial 0; levels 0-1. Protein tyrosine phosphatase, non-receptor type 11 UniProt ID: Q06124
- anti_apoptotic [cytosol]: symbol S_34; initial 0; levels 0-1. Counteraction of apoptosis [1].
- tdum_shp2_stat1_py [cytosol]: symbol S_35; initial 0; levels 0-1. Timescale dummy species [1].
- ir [cytosol]: symbol S_36; initial 0; levels 0-1. Insulin Receptor UniProt ID: P06213 Gene Name: INSR
- saa [cytosol]: symbol S_37; initial 0; levels 0-1. Serum amyloid A1 [Homo sapiens (human)] UniProt ID: P0DJI8
- stat3_ta [cytosol]: symbol S_38; initial 0; levels 0-1. Trans-activated STAT3 (S/Y phosphorylated) [1]. Signal transducer and activator of transcription 3 (acute-phase response factor) (STAT3) UniProt Accession ID: P40763 Gene Name: STAT3 Gene ID: 6774
- grb2_sos [cytosol]: symbol S_39; initial 0; levels 0-1. Complex between Grb2 and SOS [1]. Growth factor receptor-bound protein 2 UniProt Accession ID: Q60631
- p38 [cytosol]: symbol S_40; initial 0; levels 0-1. Mitogen-activated protein kinase 14 UniProt ID: Q16539
- ip3 [cytosol]: symbol S_41; initial 0; levels 0-1. There are three forms of IP3: Inositol-trisphosphate 3-kinase A, UniProt ID: P23677 (activated by calmodulin [3]). Inositol-trisphosphate 3-kinase B,
- stat1_py [cytosol]: symbol S_42; initial 0; levels 0-1. Y-phosphorylated and homodimerised STAT1 [1]. Signal transducer and activator of transcription 1 Uniport ID: P42224 Gene Nam
- socs3 [cytosol]: symbol S_44; initial 0; levels 0-1. Suppressor of cytokine signaling 3 [Homo sapiens(human)]
- dum_pkcd_camk24_stat1_ta [cytosol]: symbol S_46; initial 0; levels 0-1. Dummy Species [1].
- dum_mtorc1_or_pkcd_stat3_ta [cytosol]: symbol S_47; initial 0; levels 0-1. Dummy Species [1].
- dum_il6rc_p_or_grb2_vav [cytosol]: symbol S_48; initial 0; levels 0-1. Dummy Species [1].
- gab1_mem [cytosol]: symbol S_49; initial 0; levels 0-1. GRB2-associated binding protein 1 UniProt ID : Q13480
- crp [cytosol]: symbol S_51; initial 0; levels 0-1. C-reactive protein, pentraxin-related
- mtorc2 [cytosol]: symbol S_52; initial 0; levels 0-1. mTOR complex 2 consists of [1]: Mechanistic target of rapamycin (serine/threonine kinase) UniProt ID: P42345
- ras_gap [cytosol]: symbol S_53; initial 0; levels 0-1. RAS p21 protein activator also known as: Ras GTPase-activating protein 1 UniProt ID: P20936 Gene Name: RASA1 Gene ID: 5921
- p70s6k [cytosol]: symbol S_55; initial 0; levels 0-1. Ribosomal protein S6 kinase, 70kDa, polypeptide 1 UniProt ID: P23443
- pi3k [cytosol]: symbol S_56; initial 0; levels 0-1. Phosphatidylinositol-4,5-bisphosphate 3-kinase, catalytic subunit alpha [Homo sapiens(human)]
- socs1 [cytosol]: symbol S_57; initial 0; levels 0-1. Suppressor of cytokine signaling 1 [Homo sapiens(human)]
- cfos [cytosol]: symbol S_58; initial 0; levels 0-1. UniProt ID: P01100
- tdum_shp2_il6rc_p [cytosol]: symbol S_59; initial 0; levels 0-1. Timescale dummy species [1].
- cebpb [cytosol]: symbol S_60; initial 0; levels 0-1. UniProt ID: P17676 Recommended
- ca [cytosol]: symbol S_62; initial 0; levels 0-1. Calcium Ion PubChem ID:
- casp9 [cytosol]: symbol S_63; initial 0; levels 0-1. Caspase 9, apoptosis-related cysteine peptidase UniProt ID: P55211 Gene Name:&nbs
- cam_ca [cytosol]: symbol S_64; initial 0; levels 0-1. Calcium- Calmodulin complex [1]. Calcium Ion, PubChem ID:
- cmyc [cytosol]: symbol S_65; initial 0; levels 0-1. v-myc avian myelocytomatosis viral oncogene homolog UniProt ID:P01106
- mk2 [cytosol]: symbol S_66; initial 0; levels 0-1. Mitogen-activated protein kinase-activated protein kinase 2 [Homo sapiens (human)]
- akt [cytosol]: symbol S_68; initial 0; levels 0-1.
- irs1_py [cytosol]: symbol S_69; initial 0; levels 0-1. Insulin receptor substrate 1
- rac1 [cytosol]: symbol S_71; initial 0; levels 0-1. Ras-related C3 botulinum toxin substrate 1 (rho family, small GTP binding protein
- shp2_a [cytosol]: symbol S_72; initial 0; levels 0-1. Fully activated shp2 [1]. Protein tyrosine phosphatase, non-receptor type 11 UniProt ID: Q06124 Gene Nam
- fkhr [cytosol]: symbol S_73; initial 0; levels 0-1. Forkhead box protein O1 UniProt ID: Q12778
- jak1 [cytosol]: symbol S_74; initial 0; levels 0-1. Janus kinase 1
- pip3 [cytosol]: symbol S_75; initial 0; levels 0-1. Phosphatidylinositol Triphosphate PubChem ID:
- gp80m_a [cytosol]: symbol S_76; initial 0; levels 0-1. Ligand-occupied gp80m [1]. Interleukin 6 receptor UniProt ID: P08887
- raf1 [cytosol]: symbol S_77; initial 0; levels 0-1. v-Raf-1 murine leukemia viral oncogene homolog 1 UniProt ID: P04049 Gene Name: RAF1 Gene ID: 5894
- gab1_mem_p [cytosol]: symbol S_79; initial 0; levels 0-1. Y-phosphorylated Gab1 (membrane- bound) [1]. GRB2-associated binding protein 1 UniProt
- dum_gab1_kin_or_jak1_gab1_mem_p [cytosol]: symbol S_80; initial 0; levels 0-1. Dummy Species [1].
- stat1_ta [cytosol]: symbol S_81; initial 0; levels 0-1. Trans-activated STAT1 (S/Y phosphorylated) [1]. Signal transducer and activator of transcription 1 Uniport ID: P42224